Organism: Homo sapiens
Modification: phosphorylation

Substrates and sites (the sources may list a subunit or partner of the modifying enzyme):
RAF1: Thr269 [HPRD, KEA, NCI-PID, PhosphoSite, SIGNOR, phosphoELM; PMID 11134016, 7477354, 16093354, 18775988, 19595761, 1990291, 8180183, 8332195, 8503013, 9665134]

Enzyme: KSR1
Protein name: Kinase suppressor of Ras 1